Arachidonic Acid
Marthasterias glacialis, Comparative Toxicogenomics Database, MeSH D016718

Effects on cell and tissue processes:
- Arachidonic Acid results in increased oocyte maturation, in Oocytes (PMID 6094288)
